cyclonite
Pimephales promelas, Comparative Toxicogenomics Database, MeSH C009160

Cyclonite results in decreased expression of mRNA:
- ABCF2A, BA2, CALM1, COX1, CYTB, DDX5, GSKIP, HBA1, HBB, MDH1AA, MEA1, PGK1, PPP3R1, PTGDSB.1, SNRPB2, TSC1A, VTNB, YWHABA (PMID 20965580)

Cyclonite results in increased expression of mRNA:
- ABCF2A, COX1, COX2, EIF5A, GLULB, GPD1, HSPA8, IDH2, MDH1AA (PMID 20965580)
